A KEGG ortholog group

Pathways:
* Transcriptional misregulation in cancer (map05202)

Functional classification:
* KEGG Orthology (KO) > Brite Hierarchies > Protein families: genetic information processing > Transcription factors
* Transcription factors > Eukaryotic type > Other transcription factors > NUPR

Name of this ortholog: nuclear protein 1
KEGG ortholog K15626
Symbol: NUPR1, COM1

Genes in model organisms:
* Homo sapiens (human): NUPR1
* Mus musculus (house mouse): Nupr1
* Drosophila melanogaster (fruit fly): CG6770
* Rattus norvegicus (rat): Nupr1
* Danio rerio (zebrafish): nupr1b

References:
* Vasseur S et al. Cloning and expression of the human p8, a nuclear protein with mitogenic activity. Eur J Biochem 259:670-5 (1999) PMID:10092851
* Chowdhury UR et al. Emerging role of nuclear protein 1 (NUPR1) in cancer biology. Cancer Metastasis Rev 28:225-32 (2009) PMID:19153668
